Reaction: ATP (MNXM3) + AMP (MNXM728294) = 2 ADP (MNXM40333)
Mass and charge balanced.

The same reaction in each source database:
- BiGG: 2 ADP C10H12N5O10P2 = AMP C10H12N5O7P + ATP C10H12N5O13P3
- KEGG: ATP + AMP <=> 2 ADP
- MetaCyc: ATP + AMP <=> 2 ADP
- Rhea: AMP + ATP = 2 ADP
- SABIO-RK: ATP + AMP = 2 ADP
- ModelSEED: ATP + AMP + H+ = 2 ADP
- VMH: ATP + AMP => 2 ADP

Names: Adenylate kinase; Adenylatekinase,glycosome; Adenylate kinase mitochondrial; ATP:AMP phosphotransferase, chloroplast; ATP:AMP phosphotransferase; 5'-AMP-kinase; Adenylate kinase 2; Adenylic kinase; Adenylokinase; Myokinase; R00127; adenylate kinase; adenylatekinase; adenylic kinase; ADENYL-KIN-RXN.d; ADENYL-KIN-RXN.m; nucleoside-triphosphate--adenylate kinase; nucleoside-phosphate kinase; guanylate kinase
EC numbers: 2.7.4.10 (nucleoside-triphosphate--adenylate kinase); 2.7.4.3 (adenylate kinase); 2.7.4.4 (nucleoside-phosphate kinase); 2.7.4.8 (guanylate kinase)
Source identifiers: BiGG ADK1, BiGG ADK1g, BiGG ADK1m, BiGG ATAMh, KEGG R00127, MetaCyc ADENYL-KIN-RXN, Rhea 12973, SABIO-RK 82, ModelSEED rxn00097, ModelSEED rxn27684, ModelSEED rxn27685, VMH ADK1, VMH ADK1m
MetaNetX MNXR95450
